Unfolded Protein Response in Coronavirus Infection and Its Implications for Drug Design
The Role of Unfolded Protein Response in Coronavirus Infection and Its Implications for Drug Design. Mei Xue, et al. Front Microbiol. 2021;12:808593. PMC8740020, F3

Schematic representation of the interaction between ER stress, UPR, and innate immune system in response to coronavirus infection. (1) The PERK branch of UPR elicited by SARS-CoV 3a protein leads to ubiquitination, phosphorylation, and lysosomal degradation of IFNAR1 and inhibits IFN-I signaling. (2) TGEV infection activates the PERK-eIF2α pathway, the phosphorylation of eIF2α attenuates global protein synthesis, which decreases the levels of cytoplasm IκBα and leads to reduced inhibition of IκBα on NF-κB, promoting IFN-I production. (3) The IRE1 axis reduced host miR-30a-5p abundance, resulting in increased negative feedback regulators of JAK-STAT signaling, SOCS1 and SOCS3. High expression of SOCS1 or SOCS3 disrupted the antiviral effect of IFN-I. The data explain that TGEV evades the IFN-I antiviral response despite the intense induction of endogenous IFN-I.

Possible Homo sapiens genes, matched automatically to the figure's text: ATF6, EIF2A, SOCS1, SOCS3
